Text mining of the figure suggests these Homo sapiens genes: IFNAR1, IL12RB1, IL23R, JAK2, TYK2, JAK1, STAT2, STAT1, STAT3, STAT4, TK2
Text mining of the figure suggests these Mus musculus genes: Ifna, Ifnar1, Il12rb1, Il23r, Jak2, Tyk2, Jak1, Stat2, Stat1, Stat3, Stat4, tb, Tk2

Caption: The cytokines, receptors, JAK and STAT complexes formed are indicated. A summary of the functionality of each pathway is provided for the various genotypes: WT TYK2, TYK2−/−, I684S and P1104A TYK2. ++++ means that the pathway is functional and optimal (corresponding to WT TYK2). + means that the function of the pathway is impaired but not completely abolished. The clinical phenotype of the individuals homozygous for the WT, P1104A and I684S alleles is indicated on the right.
Paper: Tuberculosis and impaired IL-23-dependent IFN-γ immunity in humans homozygous for a common TYK2 missense variant. Stéphanie Boisson-Dupuis, et al. Sci Immunol. 2018 Dec 21;3(30):eaau8714. PMC6341984, F1
Pathway figure: Tuberculosis and impaired IL-23-dependent IFNG immunity in humans homozygous for a common TYK2 missense variant
